MNXR202110: reaction in the MetaNetX namespace

Reaction: (1'E,3'E)-5-(3,3-dimethyloxiran-2-yl)-3-methylhexa-1,3-dienyl-quinolinone B (MNXM1378311) = aspoquinolone A (MNXM491657)
Mass and charge balanced.
Compounds:
- (1'E,3'E)-5-(3,3-dimethyloxiran-2-yl)-3-methylhexa-1,3-dienyl-quinolinone B (MNXM1378311; chebi:193561), C27H31NO6, charge 0, SMILES COC1=CC=C([C@@]2(O)C3=C(C=CC(/C=C/C(C)=C/CC4OC4(C)C)=C3O)NC(=O)[C@@H]2OC)C=C1
- aspoquinolone A (MNXM491657; chebi:177743), C27H31NO6, charge 0, SMILES COC1=CC=C([C@@]2(O)C3=C(O)C(/C=C/[C@@]4(C)OC(C)(C)[C@@H]5C[C@@H]54)=CC=C3NC(=O)[C@@H]2OC)C=C1

The same reaction in each source database:
- MetaCyc RXN-23341: (2E,4E)-1-(3,3-dimethyloxiran-2-yl)-3-methylhex-2,4-dien-6-yl-quinolinone B => aspoquinolone A
- Rhea 74511: (1'E,3'E)-5-(3,3-dimethyloxiran-2-yl)-3-methylhexa-1,3-dienyl-quinolinone B = aspoquinolone A
